Organism: Homo sapiens

Receptors in cell-cell communication lists:
1. CASR (Extracellular calcium-sensing receptor): listed by MEBOCOST; metabolite receptor; PMID 35054903

Ligand: Oxidized glutathione